(9Z,12Z,15Z)-octadecatrienoate + O2 = (13R)-hydroperoxy-(9Z,11E,15Z)-octadecatrienoate
Rhea reaction RHEA:51244

Left side:
- (9Z,12Z,15Z)-octadecatrienoate [α-linolenate]: CHEBI:32387; formula C18H29O2, charge -1; SMILES CC/C=C\C/C=C\C/C=C\CCCCCCCC(=O)[O-]
- O2 [dioxygen]: CHEBI:15379; formula O2, charge 0; SMILES O=O
Right side:
- (13R)-hydroperoxy-(9Z,11E,15Z)-octadecatrienoate [(9Z,11E,13R,15Z)-13-hydroperoxyoctadecatrienoate]: CHEBI:133987; formula C18H29O4, charge -1; SMILES CC/C=C\C[C@H](/C=C/C=C\CCCCCCCC(=O)[O-])OO
Reaction SMILES (left to right): CC/C=C\C/C=C\C/C=C\CCCCCCCC(=O)[O-].O=O>>CC/C=C\C[C@H](/C=C/C=C\CCCCCCCC(=O)[O-])OO
Status: approved, chemically balanced.
Specific form of: (9Z,12Z,15Z)-octadecatrienoate + O2 = 13-hydroperoxy-(9Z,11E,15Z)-octadecatrienoate (RHEA:60904)

Enzymes curated in Swiss-Prot (4 proteins, 4 organisms):
- Gaeumannomyces avenae (Oat take-all root rot fungus) (Gaeumannomyces graminis var. avenae): Manganese lipoxygenase (Q8X151; experimental; PMID:15629124)
- Gaeumannomyces tritici (Wheat and barley take-all root rot fungus) (Gaeumannomyces graminis var. tritici): Manganese lipoxygenase (Q8X150; experimental; PMID:10751400, PMID:9582345)
- Nakataea oryzae (Rice stem rot fungus) (Magnaporthe salvinii): Manganese lipoxygenase (P0CT92; experimental; PMID:23233731)
- Pyricularia oryzae (strain 70-15 / ATCC MYA-4617 / FGSC 8958) (Rice blast fungus) (Magnaporthe oryzae): MGG_08499, Manganese lipoxygenase (G4NAP4; experimental; PMID:26264916)

Literature: PMID:23233731, PMID:26264916
